Organism: Bos taurus
Type: enzyme
General function: Involved in protein-hormone receptor activity
Specific function: Receptor for the thyroid-stimulating hormone (TSH) or thyrotropin. Also acts as a receptor for the heterodimeric glycoprotein hormone (GPHA2:GPHB5) or thyrostimulin. The activity of this receptor is mediated by G proteins which activate adenylate cyclase. Plays a central role in controlling thyroid cell metabolism.

Associated metabolites:
Adenosine monophosphate

Protein: Thyrotropin receptor (gene TSHR, UniProt Q27987, BMDBP01822)